Chorismate biosynthesis in Pelodictyon phaeoclathratiforme (strain DSM 5477 / BU-1)

Class: Metabolic intermediate biosynthesis

Sub-pathway: chorismate from D-erythrose 4-phosphate and phosphoenolpyruvate
Step 3 of 7: 3-dehydroquinate dehydratase, gene aroQ (Ppha_1210), UniProt B4SGR9, EC 4.2.1.10
  3-dehydroquinate = 3-dehydroshikimate + H2O [RHEA:21096]
  Evidence for the pathway: by sequence model
Step 4 of 7: Shikimate dehydrogenase (NADP(+)), gene aroE (Ppha_2066), UniProt B4SD14, EC 1.1.1.25
  shikimate + NADP(+) = 3-dehydroshikimate + NADPH + H(+) [RHEA:17737]
  Evidence for the pathway: by sequence model
Step 6 of 7: 3-phosphoshikimate 1-carboxyvinyltransferase, gene aroA (Ppha_2550), UniProt B4SFD3, EC 2.5.1.19
  3-phosphoshikimate + phosphoenolpyruvate => 5-O-(1-carboxyvinyl)-3-phosphoshikimate + phosphate [RHEA:21256]
  Location: Cytoplasm
  Evidence for the pathway: by sequence model
Step 7 of 7: Chorismate synthase, gene aroC (Ppha_0942), UniProt B4SFH4, EC 4.2.3.5
  5-O-(1-carboxyvinyl)-3-phosphoshikimate = chorismate + phosphate [RHEA:21020]
  Cofactors: FMNH2
  Function: Catalyzes the anti-1,4-elimination of the C-3 phosphate and the C-6 proR hydrogen from 5-enolpyruvylshikimate-3-phosphate (EPSP) to yield chorismate, which is the branch point compound that serves as the starting substrate for the three terminal pathways of aromatic amino acid biosynthesis. This reaction introduces a second double bond into the aromatic ring system.
  Evidence for the pathway: by sequence model
